hsa-miR-1261
Homo sapiens, miRTarBase

Content: experimentally tested microRNA to target interactions; genes are those of the organism named

Weak evidence from HITS-CLIP, PMID 23313552 (4):
CAV1, GARIN1A, INTS7, PLAC8

Weak evidence from HITS-CLIP, PMID 23824327 (3):
- CCDC158 (coiled-coil domain containing 158)
- LIMS4 (LIM zinc finger domain containing 4)
- LIMS3 (LIM zinc finger domain containing 3)

Weak evidence from HITS-CLIP, PMID 27418678 (1):
PARD3

Weak evidence from PAR-CLIP, PMID 20371350 (3):
INTU, IRF2BP2, RELA

Weak evidence from PAR-CLIP, PMID 21572407 (6):
DDAH1, RGR, MED4, DCAF5, PPP1R3B, ZNF585B

Weak evidence from PAR-CLIP, PMID 22012620 (13):
- LDHD (lactate dehydrogenase D)
- HPSE (heparanase)
- HMGN2 (high mobility group nucleosomal binding domain 2)
- ERCC8 (ERCC excision repair 8, CSA ubiquitin ligase complex subunit)
- IFTAP (intraflagellar transport associated protein)
- KLRD1 (killer cell lectin like receptor D1)
- ANKRD42 (ankyrin repeat domain 42)
- SLC28A1 (solute carrier family 28 member 1)
- ZNF333 (zinc finger protein 333)
- ALG10B (ALG10 alpha-1,2-glucosyltransferase B)
- ZNF256 (zinc finger protein 256)
- STC2 (stanniocalcin 2)
- TMEM135 (transmembrane protein 135)

Weak evidence from PAR-CLIP, PMID 22100165 (6):
PRKCB CRYZ FERRY3 TEAD1 FCAMR MYPN

Weak evidence from PAR-CLIP, PMID 23446348 (9):
- GNL3L (G protein nucleolar 3 like)
- NARS1 (asparaginyl-tRNA synthetase 1)
- NAGK (N-acetylglucosamine kinase)
- BTLA (B and T lymphocyte associated)
- ZNF354B (zinc finger protein 354B)
- ZSWIM6 (zinc finger SWIM-type containing 6)
- H3-3B (H3.3 histone B)
- KRTAP5-6 (keratin associated protein 5-6)
- FRK (fyn related Src family tyrosine kinase)

Weak evidence from PAR-CLIP, PMID 23592263 (8):
CALM2 H3C14 H3C15 H3C8 IVNS1ABP KDM5B POTED RDH10

Weak evidence from PAR-CLIP, PMID 24398324 (3):
- HAT1 (histone acetyltransferase 1)
- TMOD3 (tropomodulin 3)
- ZNF460 (zinc finger protein 460)

Weak evidence from PAR-CLIP, PMID 26701625 (2):
FRYL, VPS26B
